Activation of local and systemic cytokine storm signaling
Analysis of the Innate Immune Response to Febrile UTI in Infants: Evidence of an Acute Cytokine Storm. Shahram Ahmadi, et al. Pediatr Infect Dis J. 2025 Aug 26;44(12). PMC12594124, F3

Activation of local and systemic cytokine storm signaling. Significant upregulation of the cytokine storm response in acute urine samples, quantified by proteomic analysis and analyzed by IPA. A: Urine cytokine concentrations were increased in acute urine samples, including IL-1 family of cytokines, proinflammatory and inflammatory cytokines, chemokines and mediators of adaptive immunity in the acute phase of infection compared with follow-up (22 upregulated and 0 downregulated proteins). B: Significant upregulation of cytokine storm signaling pathway genes in peripheral blood RNA, quantified by gene expression profiling of acute versus follow-up samples. Significant activation of innate immunity (46 upregulated and 7 downregulated genes, cutoff FC 1.5 and adjusted P < 0.05)
